alginate degradation locus of Saccharophagus degradans (PUL0199)

Experimentally studied polysaccharide utilization locus (dbCAN-PUL).
Substrate: alginate
Direction: degradation
Organism: Saccharophagus degradans
Genome: NC_007912.1, 4176251-4200317
Loci: SDE_RS17125-SDE_RS17210
Evidence: enzyme activity assay, liquid chromatography and mass spectrometry
PMID: 26458373
CAZyme families: CBM16|CBM32|PL18,PL17_2|PL17,PL6,PL6|PL6_1,PL7_5
Paper: Putative Alginate Assimilation Process of the Marine Bacterium Saccharophagus degradans 2-40 Based on Quantitative Proteomic Analysis. 26458373, Mar Biotechnol (NY). 2016 Feb;18(1):15-23. doi: 10.1007/s10126-015-9667-3. Epub 2015 Oct 12.

Quantitative proteomic analysis was conducted to assess the assimilation processes of Saccharophagus degradans cultured with glucose, pectin, and alginate as carbon sources. A liquid chromatography-tandem mass spectrometry approach was used, employing our unique, long monolithic silica capillary column. In an attempt to select candidate proteins that correlated to alginate assimilation, the production of 23 alginate-specific proteins was identified by statistical analyses of the quantitative proteomic data. Based on the analysis, we propose that S. degradans has an alginate-specific gene cluster for efficient alginate utilization. The alginate-specific proteins of S. degradans were comprised of alginate lyases, enzymes related to carbohydrate metabolism, membrane transporters, and transcription factors. Among them, the short-chain dehydrogenase/reductase Sde_3281 annotated in the alginate-specific cluster showed 4-deoxy-L-erythro-5-hexoseulose uronic acid reductase (DehR) activity. Furthermore, we found two different genes (Sde_3280 and Sde_0939) encoding 2-keto-3-deoxy-D-gluconic acid (KDG) kinases (KdgK) that metabolize the KDG derived from alginate and pectin in S. degradans. S. degradans used Sde_3280 to phosphorylate the KDG derived from alginate and Sde_0939 to phosphorylate the KDG derived from pectin. The distinct selection of KdgKs provides an important clue toward the elucidation of how S. degradans recognizes and processes polysaccharides.

Genes in order:

SDE_RS17125, 1-1659 (+): CAZyme, CBM16 + CBM32 + PL18
SDE_RS17130, 2028-3464 (+): 2OG-Fe(II) oxygenase
SDE_RS17135, 3433-3642 (+): hypothetical protein
SDE_RS17140, 3769-5346 (-): CAZyme, PL6
SDE_RS17145, 5465-8143 (-): CAZyme, PL6
SDE_RS17150, 8249-9100 (-): signal transduction protein, SBP_bac_3
SDE_RS17155, 9534-10283 (-): triose-phosphate isomerase
SDE_RS17160, 10308-12056 (-): fructose-bisphosphatase class III
SDE_RS17165 (fbaA), 12125-13222 (-): class II fructose-bisphosphate aldolase
SDE_RS17170, 13436-14380 (-): signal transduction protein, PfkB
SDE_RS17175, 14505-15257 (-): glucose 1-dehydrogenase
SDE_RS17180, 15321-16595 (-): transporter, TC 2.A.1.14.25
SDE_RS17185, 16607-16951 (-): signal transduction protein, AraC_binding
SDE_RS17190, 17076-19286 (-): CAZyme, PL17_2 + PL17
SDE_RS17195, 19303-21585 (-): CAZyme, PL6 + PL6_1
SDE_RS17205, 22111-23142 (+): CAZyme, PL7_5
SDE_RS17210, 23297-24067 (+): transcription factor, GntR,DBD-SUPERFAMILY + 0039384